Regulated entity: MEF2C
Type: protein
Organism: Homo sapiens
Identifier: Q06413
Protein name: Myocyte-specific enhancer factor 2C

Curated causal relations that act on it:
AKT1 (RAC-alpha serine/threonine-protein kinase) up-regulates the activity of MEF2C (indirect).
  Evidence (PMID 10896679; Homo sapiens, myoblast, muscle, skeletal muscle): Two candidates that may function as mediators of pi3-k in the phosphorylation of mef2 proteins are pkb and big map kinase 1.

Calcineurin (complex: PPP3R1, PPP3CA) up-regulates MEF2C (indirect).
  Evidence (PMID 11062529; Homo sapiens, skeletal muscle): The ca2+ dependent phosphatase calcineurin induces cardiac and skeletal muscle hypertrophy by a process that involves nf-at nuclear translocation, and activation of mef2c.

DYRK1B (Dual specificity tyrosine-phosphorylation-regulated kinase 1B) up-regulates MEF2C (indirect).
  Evidence (PMID 15546868; Mus musculus, C2C12 cell, myoblast, muscle, skeletal muscle): Mirk activated mef2 not through direct phosphorylation of mef2 but by phosphorylation of its inhibitors, the class ii histone deacetylases (hdacs). Mef2 is sequestered by class ii hdacs such as hdac5 and mef2-interacting transcriptional repressor (mitr). Mirk antagonized the inhibition of mef2c by mitr, whereas kinase-inactive mirk was ineffective. Mirk phosphorylates class ii hdacs at a conserved site within the nuclear localization region, reducing their nuclear accumulation in a dose-dependent and kinase-dependent manner

PP2B (protein family: PPP3CB, PPP3CC, PPP3CA) up-regulates MEF2C (indirect).
  Evidence (PMID 11062529; Homo sapiens, skeletal muscle; inferred from 70% family members): The ca2+ dependent phosphatase calcineurin induces cardiac and skeletal muscle hypertrophy by a process that involves nf-at nuclear translocation, and activation of mef2c.

PPP3CA (Protein phosphatase 3 catalytic subunit alpha) up-regulates MEF2C (indirect).
  Evidence (PMID 11062529; Homo sapiens, skeletal muscle): The ca2+ dependent phosphatase calcineurin induces cardiac and skeletal muscle hypertrophy by a process that involves nf-at nuclear translocation, and activation of mef2c.

PPP3CB (Serine/threonine-protein phosphatase 2B catalytic subunit beta isoform) up-regulates MEF2C (indirect).
  Evidence (PMID 11062529; Homo sapiens, skeletal muscle): The ca2+ dependent phosphatase calcineurin induces cardiac and skeletal muscle hypertrophy by a process that involves nf-at nuclear translocation, and activation of mef2c.

PPP3CC (Serine/threonine-protein phosphatase 2B catalytic subunit gamma isoform) up-regulates MEF2C (indirect).
  Evidence (PMID 11062529; Homo sapiens, skeletal muscle): The ca2+ dependent phosphatase calcineurin induces cardiac and skeletal muscle hypertrophy by a process that involves nf-at nuclear translocation, and activation of mef2c.

CBP/p300 (complex: EP300, CREBBP) up-regulates MEF2C by binding.
  Evidence (PMID 11062529; Homo sapiens): Cbp/p300 and pcaf are coactivators for myod and mef-2c during myogenic commitment and differentiation

CREBBP (Histone lysine acetyltransferase CREBBP) up-regulates MEF2C by binding; acting in CBP/p300.
  Evidence (PMID 11062529; Homo sapiens): The cofactors grip-1, cbp/p300 and pcaf have hat activity and function as co-activators for mef-2c during myogenesis.

EP300 (Histone acetyltransferase p300) up-regulates MEF2C by binding; acting in CBP/p300.
  Evidence (PMID 11062529; Homo sapiens): The cofactors grip-1, cbp/p300 and pcaf have hat activity and function as co-activators for mef-2c during myogenesis.
  Evidence (PMID 11796223; Homo sapiens): Once released from associated repressors, MEF2 is bound by the p300 coactivator, which possesses histone acetyltransferase activity. Thus, the net result of CaMK signaling to MEF2 complexes is increased histone acetylation (Ac), which relaxes chromatin and stimulates MEF2 target gene transcription.

GRIP1 (Glutamate receptor-interacting protein 1) up-regulates MEF2C by binding.
  Evidence (PMID 11062529; Homo sapiens): The cofactors grip-1, cbp/p300 and pcaf have hat activity and function as co-activators for mef-2c during myogenesis.

KAT2B (Histone acetyltransferase KAT2B) up-regulates MEF2C by binding.
  Evidence (PMID 11062529; Homo sapiens): The cofactors grip-1, cbp/p300 and pcaf have hat activity and function as co-activators for mef-2c during myogenesis.

MAML1 (Mastermind-like protein 1) up-regulates MEF2C by binding.
  Evidence (PMID 16510869; Homo sapiens): Unexpectedly, however, emerging evidence implicate maml proteins as exciting key transcriptional co-activators in other signal transduction pathways including: muscle differentiation and myopathies (mef2c), tumor suppressor pathway (p53) and colon carcinoma survival (beta-catenin).

CSNK2A1 (Casein kinase II subunit alpha) up-regulates the activity of MEF2C by phosphorylation at Ser59 (NKLFQYAsTDMDKVL).
  Evidence (PMID 8663403; in vitro): We show that serine 59 located between the MADS and MEF2 domains of MEF2C is phosphorylated in vivo and can be phosphorylated in vitro by casein kinase-II (CKII). Phosphorylation of this site enhanced the DNA binding and transcriptional activity of MEF2C by increasing its DNA binding activity 5-fold.

MAPK11 (Mitogen-activated protein kinase 11) up-regulates the activity of MEF2C by phosphorylation.
  Evidence (PMID 10330143; Homo sapiens): In this study, we demonstrate that among the different Mitogen-activated protein kinases, the MADS-box transcription factors MEF2A and MEF2C are preferentially phosphorylated and activated by the p38 subfamily members p38alpha and p38beta2.

MAPK14 (Mitogen-activated protein kinase 14) up-regulates the activity of MEF2C by phosphorylation at Thr293 (QSAQSLAtPVVSVAT), Thr300 (TPVVSVAtPTLPGQG), Ser387 (LSLPSTQsLNIKSEP).
  Evidence (PMID 9858528; Homo sapiens; The effect has been demonstrated using Q06413-3): Our studies showed that p38 specifically phosphorylates serine 387 and threonines 293 and 300 within the mef2c transactivation domain
  Evidence (PMID 9069290; Homo sapiens; The effect has been demonstrated using Q06413-3): We found that in monocytic cells, lps increases the transactivation activity of mef2c through p38-catalysed phosphorylation.
  Evidence (PMID 21902831; Homo sapiens): As a permissive environment is created at these loci, p38 further stimulates gene expression through the phosphorylation of additional myogenic transcription factors, including mef2c and e47.

MAPK7 (Mitogen-activated protein kinase 7) up-regulates MEF2C by phosphorylation at Ser387 (LSLPSTQsLNIKSEP).
  Evidence (PMID 9384584; Homo sapiens): Bmk1 dramatically enhances the transactivation activity of mef2c by phosphorylating a serine residue at amino acid position 387 in this transcription factor.

MYLK2 (Myosin light chain kinase 2, skeletal/cardiac muscle) up-regulates the activity of MEF2C by phosphorylation at Thr80 (NEPHESRtNSDIVET).
  Evidence (PMID 21556048; Homo sapiens, HEK-293 cell): Here, we show that phosphorylation of MEF2C on T(80) by skeletal myosin light chain kinase (skMLCK) enhances skeletal and not cardiac myogenesis.

MYLK3 (Myosin light chain kinase 3) up-regulates the activity of MEF2C by phosphorylation at Thr80 (NEPHESRtNSDIVET).
  Evidence (PMID 21556048; Homo sapiens, HEK-293 cell): Here, we show that phosphorylation of MEF2C on T(80) by skeletal myosin light chain kinase (skMLCK) enhances skeletal and not cardiac myogenesis. Here, we show that skMLCK directly phosphorylates MEF2C, leading to p300/PCAF recruitment, increased acetylation of skeletal muscle-specific genes, and enhanced skeletal myogenesis

FOXJ3 (Forkhead box protein J3) increases the expression of MEF2C by transcriptional regulation.
  Evidence (PMID 19914232; Mus musculus, C2C12 cell): Foxj3 transcriptionally activates Mef2c and regulates adult skeletal muscle fiber type identity.

GFI1B (Zinc finger protein Gfi-1b) increases the expression of MEF2C by transcriptional regulation (indirect).
  Evidence (PMID 21261500; Homo sapiens, JURKAT cell): Here, we analyzed the MEF2C 5'-region, thus identifying potential regulatory binding sites for GFI1B, basic helix-loop-helix proteins, STAT5, and HOXA9/HOXA10. Chromatin immunoprecipitation and overexpression analyses demonstrated direct activation by GFI1B and LYL1 and inhibition by STAT5.

LYL1 (Protein lyl-1) increases the expression of MEF2C by transcriptional regulation (indirect).
  Evidence (PMID 21261500; Homo sapiens): TAL1 and LYL1 are two leukemic members of the bHLH family of transcription factors. TAL1 and LYL1 activate expression of MEF2C

NKX2-5 (Homeobox protein Nkx-2.5) increases the expression of MEF2C by transcriptional regulation (indirect).
  Evidence (PMID 21261500; Homo sapiens): Taken together, our results indicate that the expression of MEF2C in T-ALL cells is principally deregulated via activating leukemic transcription factors GFI1B or NKX2-5 and by escaping inhibitory developmental STAT5 signaling.

TAL1 (T-cell acute lymphocytic leukemia protein 1) increases the expression of MEF2C by transcriptional regulation (indirect).
  Evidence (PMID 21261500; Homo sapiens, JURKAT cell): TAL1 and LYL1 are two leukemic members of the bHLH family of transcription factors. TAL1 and LYL1 activate expression of MEF2C

CABIN1 (Calcineurin-binding protein cabin-1) down-regulates MEF2C (indirect).
  Evidence (PMID 17172641; Homo sapiens): Thus, cabin1 recruits chromatin-modifying enzymes, both histone deacetylases and a histone methyltransferase, to repress mef2 transcriptional activity.

CDK4 (Cyclin-dependent kinase 4) down-regulates MEF2C.
  Evidence (PMID 21902831; Homo sapiens): Not much is known about how this occurs, but inhibition of mef2c by cdk4 prevents the association of mef2 with its transcriptional coactivator, glucocorticoid receptor-interacting protein 1 (grip1).

CDK4 (Cyclin-dependent kinase 4) down-regulates MEF2C by binding; acting in CyclinD/CDK4.
  Evidence (PMID 21902831; Homo sapiens): In contrast to cdk2, cyclin d/cdk4 blocks myod activity through an as yet unclear mechanism that may involve direct binding. Cyclin d/cdk4 can also block the activity of myogenin and all mef2 isoforms.

CyclinD/CDK4 (complex: CDK4, CCND1) down-regulates MEF2C by binding.
  Evidence (PMID 21902831; Homo sapiens): In contrast to cdk2, cyclin d/cdk4 blocks myod activity through an as yet unclear mechanism that may involve direct binding. Cyclin d/cdk4 can also block the activity of myogenin and all mef2 isoforms.

HABP4 (Intracellular hyaluronan-binding protein 4) down-regulates the activity of MEF2C by binding.
  Evidence (PMID 15862299; Rattus norvegicus): MEF2C DNA-binding activity is inhibited through its interaction with the regulatory protein Ki-1/57.

HDAC4 (Histone deacetylase 4) down-regulates MEF2C by binding.
  Evidence (PMID 10737771; Homo sapiens, muscle): We discovered that mef2 interacts with histone deacetylases (hdacs) 4 and 5, resulting in repression of the transcriptional activity of mef2.

HDAC5 (Histone deacetylase 5) down-regulates MEF2C by binding.
  Evidence (PMID 11062529; Homo sapiens): The histone deacetylase hdac-5, upon dephosphorylation and translocation to the nucleus, directly inactivates mef2, preventing myogenesis.

HDAC9 (Histone deacetylase 9) down-regulates MEF2C by binding.
  Evidence (PMID 15546868; Mus musculus, C2C12 cell, myoblast, muscle, skeletal muscle): Mirk activated mef2 not through direct phosphorylation of mef2 but by phosphorylation of its inhibitors, the class ii histone deacetylases (hdacs). Mef2 is sequestered by class ii hdacs such as hdac5 and mef2-interacting transcriptional repressor (mitr). Mirk antagonized the inhibition of mef2c by mitr, whereas kinase-inactive mirk was ineffective. Mirk phosphorylates class ii hdacs at a conserved site within the nuclear localization region, reducing their nuclear accumulation in a dose-dependent and kinase-dependent manner

CyclinB/CDK1 (complex: CDK1, CCNB1) down-regulates the activity of MEF2C by phosphorylation at Ser396 (NIKSEPVsPPRDRTT).
  Evidence (PMID 16478538; 10T1/2 cell): Phosphorylation-facilitated sumoylation of MEF2C negatively regulates its transcriptional activity.   Intriguingly, we show that phosphorylation of S396 in MEF2C, a residue in close proximity to the major sumoylation site (K391) and known to be phosphorylated in vivo, enhances sumoylation of delta- N2-MEF2C in vitro. The S396A mutation reduces sumoylation of MEF2C in vivo and enhances the transcription activity of MEF2C in reporter assays.   CDK1/Cyclin B1 phosphorylated GST-MEF2C-ΔN2-WT to a greater extent than the MEF2C-ΔN2-S396A mutant, suggesting that Cdk1/Cyclin B1 can phosphorylate MEF2C at S396.

HIPK2 (Homeodomain-interacting protein kinase 2) down-regulates the activity of MEF2C by phosphorylation.
  Evidence (PMID 23620283; Homo sapiens): HIPK2 associates with the MEF2C–HDAC4 complex and phosphorylates MEF2C.

HEY1 (Hairy/enhancer-of-split related with YRPW motif protein 1) represses the expression of MEF2C by transcriptional regulation (indirect).
  Evidence (PMID 19917614; Mus musculus): Our results indicate instead that hey1 is recruited to the promoter regions of myogenin and mef2c, two genes whose induction is critical for myogenesis.

HOXA10 (Homeobox protein Hox-A10) represses the expression of MEF2C by transcriptional regulation (indirect).
  Evidence (PMID 21261500; Homo sapiens, JURKAT cell): Overexpression of HOXA9 or HOXA10 in JURKAT cells by lentiviral transduction resulted in decreased expression of MEF2C, indicating repression by these homeodomain proteins. HOXA9/10 inhibits expression of MEF2C via NMYC

HOXA9 (Homeobox protein Hox-A9) represses the expression of MEF2C by transcriptional regulation (indirect).
  Evidence (PMID 21261500; Homo sapiens, JURKAT cell): Overexpression of HOXA9 or HOXA10 in JURKAT cells by lentiviral transduction resulted in decreased expression of MEF2C, indicating repression by these homeodomain proteins. HOXA9/10 inhibits expression of MEF2C via NMYC

MECP2 (Methyl-CpG-binding protein 2) represses the expression of MEF2C by transcriptional regulation.
  Evidence (PMID 18511691; Mus musculus, hypothalamus): MeCP2 binds to the promoter region of six target genes. ChIP with anti-MeCP2 antibody shows that MeCP2 binds to the promoter regions of activated targets Sst, Oprk1, Gamt, and Gprin1, and repressed targets Mef2c and A2bp1.

MYCN (N-myc proto-oncogene protein) represses the expression of MEF2C by transcriptional regulation (indirect).
  Evidence (PMID 21261500; Homo sapiens, JURKAT cell): HOXA9/HOXA10 activated expression of NMYC which in turn mediated MEF2C repression, indicating an indirect mode of regulation via NMYC interactor (NMI) and STAT5.

STAT5A (Signal transducer and activator of transcription 5A) represses the expression of MEF2C by transcriptional regulation (indirect).
  Evidence (PMID 21261500; Homo sapiens): STAT5 binds directly to the promoter region and potently mediates repression of MEF2C, probably via HDAC recruitment.